L-lysine degradation VIII

Organisms with evidence: Geobacillus stearothermophilus, Homo sapiens, Pseudomonas putida
Source: MetaCyc

Steps:
1. L-lysine + NAD+ + H2O => H+ + (S)-2-amino-6-oxohexanoate + NADH + ammonium (EC 1.4.1.18; RXN-8808)
   enzyme: L-lysine ε-dehydrogenase, gene not recorded; activated by L-lysine (allosteric); inhibited by N-ethylmaleimide, Hg2+, p-chloromercuribenzoate, Cu2+
   enzyme: L-lysine 6-dehydrogenase [Geobacillus stearothermophilus], encoded by lysDH (Q9AJC6); inhibited by Hg2+, p-chloromercuribenzoate, Pb2+
2. (S)-2-amino-6-oxohexanoate <=> 1-piperideine 6-carboxylate + H2O + H+ (EC 1.2.1.31; RXN-8173; spontaneous)
   enzyme: Alpha-aminoadipic semialdehyde dehydrogenase [Homo sapiens], encoded by ALDH7A1 (P49419)
   enzyme: L-aminoadipate-semialdehyde dehydrogenase [Pseudomonas putida], encoded by amaB (Q88CC3); located in cytosol

Genes (3): lysDH, ALDH7A1, amaB

Identifier: PWY-5314
Pathway class: L-lysine Degradation
Part of: superpathway of L-lysine degradation
Expected taxonomic range: Ascomycota; Pseudomonadota; Bacillota
